Selenium (part 2 of 5)
Gallus gallus, Comparative Toxicogenomics Database, MeSH D012643

- [Aflatoxin B1 co-treated with Selenium deficiency] results in decreased expression of CBS protein (PMID 33348051)
- [Aflatoxin B1 co-treated with Selenium deficiency] results in increased expression of CCT6A protein (PMID 33348051)
- [Aflatoxin B1 co-treated with Selenium deficiency] results in increased expression of CCT7 protein (PMID 33348051)
- [Aflatoxin B1 co-treated with Selenium deficiency] results in increased expression of CLTC protein (PMID 33348051)
- [Aflatoxin B1 co-treated with Selenium deficiency] results in increased expression of COL12A1 protein (PMID 33348051)
- [Aflatoxin B1 co-treated with Selenium deficiency] results in increased expression of COL4A1 protein (PMID 33348051)
- [Aflatoxin B1 co-treated with Selenium deficiency] results in increased expression of COL4A2 protein (PMID 33348051)
- [Aflatoxin B1 co-treated with Selenium deficiency] results in increased expression of COL5A1 protein (PMID 33348051)
- [Aflatoxin B1 co-treated with Selenium deficiency] results in decreased expression of COMTD1 protein (PMID 33348051)
- [Aflatoxin B1 co-treated with Selenium deficiency] results in increased expression of COPA protein (PMID 33348051)
- [Aflatoxin B1 co-treated with Selenium deficiency] results in increased expression of COPS8 protein (PMID 33348051)
- [bisphenol A co-treated with Selenium deficiency] results in decreased expression of COX1 protein (PMID 37683847)
- [Aflatoxin B1 co-treated with Selenium deficiency] results in decreased expression of COX2 protein (PMID 33348051)
- [Aflatoxin B1 co-treated with Selenium deficiency] results in decreased expression of COX4I1 protein (PMID 33348051)
- [Aflatoxin B1 co-treated with Selenium deficiency] results in decreased expression of COX7B protein (PMID 33348051)
- [Aflatoxin B1 co-treated with Selenium deficiency] results in decreased expression of CPT1A protein (PMID 33348051)
- [Aflatoxin B1 co-treated with Selenium deficiency] results in decreased expression of CPT2 protein (PMID 33348051)
- [Aflatoxin B1 co-treated with Selenium deficiency] results in increased expression of CRAT protein (PMID 33348051)
- [Aflatoxin B1 co-treated with Selenium deficiency] results in increased expression of CRMP1 protein (PMID 33348051)
- [Aflatoxin B1 co-treated with Selenium deficiency] results in increased expression of CRYM protein (PMID 33348051)
- [Aflatoxin B1 co-treated with Selenium deficiency] results in decreased expression of CRYZ protein (PMID 33348051)
- [Aflatoxin B1 co-treated with Selenium deficiency] results in increased expression of CSRP1 protein (PMID 33348051)
- [Aflatoxin B1 co-treated with Selenium deficiency] results in decreased expression of CTH protein (PMID 33348051)
- [Aflatoxin B1 co-treated with Selenium deficiency] results in increased expression of CTTN protein (PMID 33348051)
- 2-(4-morpholinyl)-8-phenyl-4H-1-benzopyran-4-one promotes the reaction [[bisphenol A co-treated with Selenium deficiency] results in increased expression of CYCS mRNA] (PMID 37012668)
- 2-(4-morpholinyl)-8-phenyl-4H-1-benzopyran-4-one promotes the reaction [[bisphenol A co-treated with Selenium deficiency] results in increased expression of CYCS protein] (PMID 37012668)
- Acetylcysteine inhibits the reaction [[bisphenol A co-treated with Selenium deficiency] results in increased expression of CYCS mRNA] (PMID 37012668)
- Acetylcysteine inhibits the reaction [[bisphenol A co-treated with Selenium deficiency] results in increased expression of CYCS protein] (PMID 37012668)
- [bisphenol A co-treated with Selenium deficiency] results in decreased expression of CYCS mRNA (PMID 37683847)
- [bisphenol A co-treated with Selenium deficiency] results in increased expression of CYCS mRNA (PMID 37012668)
- [bisphenol A co-treated with Selenium deficiency] results in increased expression of CYCS protein (PMID 37012668, 37683847)
- MIR215 affects the reaction [[bisphenol A co-treated with Selenium deficiency] results in increased expression of CYCS mRNA] (PMID 37012668)
- MIR215 affects the reaction [[bisphenol A co-treated with Selenium deficiency] results in increased expression of CYCS protein] (PMID 37012668)
- Selenium inhibits the reaction [Cadmium Chloride results in increased expression of CYCS mRNA] (PMID 25035189)
- [Sodium Selenite results in increased abundance of Selenium] inhibits the reaction [[Cadmium Chloride results in increased abundance of Cadmium] which results in increased expression of CYCS mRNA] (PMID 36435000)
- [Sodium Selenite results in increased abundance of Selenium] which results in decreased expression of CYCS mRNA (PMID 36435000)
- bisphenol A promotes the reaction [Selenium deficiency results in increased expression of CYLD mRNA] (PMID 35461921)
- Selenium deficiency promotes the reaction [bisphenol A results in increased expression of CYLD mRNA] (PMID 35461921)
- [Aflatoxin B1 co-treated with Selenium deficiency] results in decreased expression of CYP1A2 protein (PMID 33348051)
- [Aflatoxin B1 co-treated with Selenium deficiency] results in decreased expression of CYP2AC1 protein (PMID 33348051)
- [Aflatoxin B1 co-treated with Selenium deficiency] results in decreased expression of CYP3A5 protein (PMID 33348051)
- [Aflatoxin B1 co-treated with Selenium deficiency] results in decreased expression of CYP4B7 protein (PMID 33348051)
- [Aflatoxin B1 co-treated with Selenium deficiency] results in decreased expression of CYP4F11 protein (PMID 33348051)
- [Aflatoxin B1 co-treated with Selenium deficiency] results in decreased expression of DAB2 protein (PMID 33348051)
- [Aflatoxin B1 co-treated with Selenium deficiency] results in increased expression of DAD1 protein (PMID 33348051)
- [Aflatoxin B1 co-treated with Selenium deficiency] results in increased expression of DARS protein (PMID 33348051)
- [Aflatoxin B1 co-treated with Selenium deficiency] results in decreased expression of DBT protein (PMID 33348051)
- Acetylcysteine inhibits the reaction [bisphenol A promotes the reaction [Selenium deficiency results in increased expression of DDIT3 protein]] (PMID 39095152)
- Acetylcysteine inhibits the reaction [Selenium deficiency promotes the reaction [bisphenol A results in increased expression of DDIT3 protein]] (PMID 39095152)
- belnacasan affects the reaction [bisphenol A promotes the reaction [Selenium deficiency results in increased expression of DDIT3 protein]] (PMID 39095152)
- belnacasan affects the reaction [Selenium deficiency promotes the reaction [bisphenol A results in increased expression of DDIT3 protein]] (PMID 39095152)
- bisphenol A promotes the reaction [Selenium deficiency results in increased expression of DDIT3 mRNA] (PMID 35461921)
- bisphenol A promotes the reaction [Selenium deficiency results in increased expression of DDIT3 protein] (PMID 35461921)
- Selenium deficiency promotes the reaction [bisphenol A results in increased expression of DDIT3 mRNA] (PMID 35461921)
- Selenium deficiency promotes the reaction [bisphenol A results in increased expression of DDIT3 protein] (PMID 35461921, 39095152)
- ursodoxicoltaurine inhibits the reaction [bisphenol A promotes the reaction [Selenium deficiency results in increased expression of DDIT3 protein]] (PMID 39095152)
- ursodoxicoltaurine inhibits the reaction [Selenium deficiency promotes the reaction [bisphenol A results in increased expression of DDIT3 protein]] (PMID 39095152)
- [Aflatoxin B1 co-treated with Selenium deficiency] results in decreased expression of DDOST protein (PMID 33348051)
- [Aflatoxin B1 co-treated with Selenium deficiency] results in decreased expression of DECR1 protein (PMID 33348051)
- [Aflatoxin B1 co-treated with Selenium deficiency] results in increased expression of DES protein (PMID 33348051)
- [Aflatoxin B1 co-treated with Selenium deficiency] results in decreased expression of DHFR protein (PMID 33348051)
- [Aflatoxin B1 co-treated with Selenium deficiency] results in decreased expression of DHRS4 protein (PMID 33348051)
- [bisphenol A co-treated with Selenium deficiency] results in decreased expression of DIO1 mRNA (PMID 37012668)
- bisphenol A promotes the reaction [Selenium deficiency results in decreased expression of DIO1 mRNA] (PMID 35830335)
- Selenium deficiency promotes the reaction [bisphenol A results in decreased expression of DIO1 mRNA] (PMID 35830335)
- [bisphenol A co-treated with Selenium deficiency] results in decreased expression of DIO2 mRNA (PMID 37012668)
- bisphenol A promotes the reaction [Selenium deficiency results in decreased expression of DIO2 mRNA] (PMID 35830335)
- [Selenium deficiency co-treated with Aflatoxin B1] results in decreased expression of DIO2 mRNA (PMID 34116104)
- Selenium deficiency promotes the reaction [bisphenol A results in decreased expression of DIO2 mRNA] (PMID 35830335)
- bisphenol A promotes the reaction [Selenium deficiency results in decreased expression of DIO3 mRNA] (PMID 35830335)
- Selenium deficiency promotes the reaction [bisphenol A results in decreased expression of DIO3 mRNA] (PMID 35830335)
- [Aflatoxin B1 co-treated with Selenium deficiency] results in increased expression of DMAP1 protein (PMID 33348051)
- [Aflatoxin B1 co-treated with Selenium deficiency] results in decreased expression of DMGDH protein (PMID 33348051)
- 2-(4-morpholinyl)-8-phenyl-4H-1-benzopyran-4-one promotes the reaction [[bisphenol A co-treated with Selenium deficiency] results in increased expression of DNM1L mRNA] (PMID 37012668)
- 2-(4-morpholinyl)-8-phenyl-4H-1-benzopyran-4-one promotes the reaction [[bisphenol A co-treated with Selenium deficiency] results in increased expression of DNM1L protein] (PMID 37012668)
- Acetylcysteine inhibits the reaction [[bisphenol A co-treated with Selenium deficiency] results in increased expression of DNM1L mRNA] (PMID 37012668)
- Acetylcysteine inhibits the reaction [[bisphenol A co-treated with Selenium deficiency] results in increased expression of DNM1L protein] (PMID 37012668)
- [bisphenol A co-treated with Selenium deficiency] results in increased expression of DNM1L mRNA (PMID 37012668)
- [bisphenol A co-treated with Selenium deficiency] results in increased expression of DNM1L protein (PMID 37012668)
- MIR215 affects the reaction [[bisphenol A co-treated with Selenium deficiency] results in increased expression of DNM1L mRNA] (PMID 37012668)
- MIR215 affects the reaction [[bisphenol A co-treated with Selenium deficiency] results in increased expression of DNM1L protein] (PMID 37012668)
- [Aflatoxin B1 co-treated with Selenium deficiency] results in increased expression of DPY30 protein (PMID 33348051)
- [Aflatoxin B1 co-treated with Selenium deficiency] results in decreased expression of DPYS protein (PMID 33348051)
- [Aflatoxin B1 co-treated with Selenium deficiency] results in increased expression of DPYSL3 protein (PMID 33348051)
- [bisphenol A co-treated with Selenium deficiency] results in increased expression of DRP1 mRNA (PMID 37683847)
- [bisphenol A co-treated with Selenium deficiency] results in increased expression of DRP1 protein (PMID 37683847)
- [Aflatoxin B1 co-treated with Selenium deficiency] results in increased expression of DYNC1H1 protein (PMID 33348051)
- Selenium inhibits the reaction [Cadmium results in increased expression of DYNC1I2 mRNA] (PMID 28994040)
- [Aflatoxin B1 co-treated with Selenium deficiency] results in decreased expression of ECH1 protein (PMID 33348051)
- [Aflatoxin B1 co-treated with Selenium deficiency] results in decreased expression of ECHS1 protein (PMID 33348051)
- [Aflatoxin B1 co-treated with Selenium deficiency] results in increased expression of EEF1D protein (PMID 33348051)
- [Aflatoxin B1 co-treated with Selenium deficiency] results in increased expression of EEF2 protein (PMID 33348051)
- [Aflatoxin B1 co-treated with Selenium deficiency] results in increased expression of EIF1AD protein (PMID 33348051)
- bisphenol A promotes the reaction [Selenium deficiency results in increased expression of EIF2A mRNA] (PMID 35461921)
- Selenium analog inhibits the reaction [Cadmium Chloride results in increased expression of EIF2A mRNA] (PMID 37860879)
- Selenium analog inhibits the reaction [Cadmium Chloride results in increased expression of EIF2A protein] (PMID 37860879)
- Selenium deficiency promotes the reaction [bisphenol A results in increased expression of EIF2A mRNA] (PMID 35461921)
- Acetylcysteine inhibits the reaction [bisphenol A promotes the reaction [Selenium deficiency results in increased expression of EIF2AK3 mRNA]] (PMID 39095152)
- Acetylcysteine inhibits the reaction [Selenium deficiency promotes the reaction [bisphenol A results in increased expression of EIF2AK3 mRNA]] (PMID 39095152)
- Acetylcysteine inhibits the reaction [Selenium deficiency promotes the reaction [bisphenol A results in increased expression of EIF2AK3 protein]] (PMID 39095152)
- [bisphenol A co-treated with Selenium deficiency] results in increased expression of EIF2AK3 protein (PMID 39095152)
- bisphenol A promotes the reaction [Selenium deficiency results in increased expression of EIF2AK3 mRNA] (PMID 35461921, 39095152)
- bisphenol A promotes the reaction [Selenium deficiency results in increased expression of EIF2AK3 protein] (PMID 35461921)
- Selenium analog inhibits the reaction [Cadmium Chloride results in increased expression of EIF2AK3 mRNA] (PMID 37860879)
- Selenium analog inhibits the reaction [Cadmium Chloride results in increased expression of EIF2AK3 protein] (PMID 37860879)
- Selenium deficiency promotes the reaction [bisphenol A results in increased expression of EIF2AK3 mRNA] (PMID 35461921, 39095152)
- Selenium deficiency promotes the reaction [bisphenol A results in increased expression of EIF2AK3 protein] (PMID 35461921, 39095152)
- ursodoxicoltaurine inhibits the reaction [bisphenol A promotes the reaction [Selenium deficiency results in increased expression of EIF2AK3 mRNA]] (PMID 39095152)
- ursodoxicoltaurine inhibits the reaction [Selenium deficiency promotes the reaction [bisphenol A results in increased expression of EIF2AK3 mRNA]] (PMID 39095152)
- ursodoxicoltaurine inhibits the reaction [Selenium deficiency promotes the reaction [bisphenol A results in increased expression of EIF2AK3 protein]] (PMID 39095152)
- [Aflatoxin B1 co-treated with Selenium deficiency] results in increased expression of EIF2B2 protein (PMID 33348051)
- Acetylcysteine inhibits the reaction [[bisphenol A co-treated with Selenium deficiency] results in increased expression of EIF2S1 mRNA] (PMID 39095152)
- Acetylcysteine inhibits the reaction [Selenium deficiency promotes the reaction [bisphenol A results in increased expression of EIF2S1 protein]] (PMID 39095152)
- belnacasan affects the reaction [[bisphenol A co-treated with Selenium deficiency] results in increased expression of EIF2S1 mRNA] (PMID 39095152)
- [bisphenol A co-treated with Selenium deficiency] results in increased expression of EIF2S1 mRNA (PMID 39095152)
- bisphenol A promotes the reaction [Selenium deficiency results in increased expression of EIF2S1 mRNA] (PMID 39095152)
- bisphenol A promotes the reaction [Selenium deficiency results in increased expression of EIF2S1 protein] (PMID 39095152)
- Selenium deficiency promotes the reaction [bisphenol A results in increased expression of EIF2S1 mRNA] (PMID 39095152)
- Selenium deficiency promotes the reaction [bisphenol A results in increased expression of EIF2S1 protein] (PMID 39095152)
- ursodoxicoltaurine inhibits the reaction [[bisphenol A co-treated with Selenium deficiency] results in increased expression of EIF2S1 mRNA] (PMID 39095152)
- ursodoxicoltaurine inhibits the reaction [bisphenol A promotes the reaction [Selenium deficiency results in increased expression of EIF2S1 protein]] (PMID 39095152)
- ursodoxicoltaurine inhibits the reaction [Selenium deficiency promotes the reaction [bisphenol A results in increased expression of EIF2S1 protein]] (PMID 39095152)
- [Aflatoxin B1 co-treated with Selenium deficiency] results in increased expression of EIF3B protein (PMID 33348051)
- [Aflatoxin B1 co-treated with Selenium deficiency] results in increased expression of EIF3L protein (PMID 33348051)
- [Aflatoxin B1 co-treated with Selenium deficiency] results in increased expression of EIF4A2 protein (PMID 33348051)
- [Aflatoxin B1 co-treated with Selenium deficiency] results in increased expression of ENG protein (PMID 33348051)
- [Aflatoxin B1 co-treated with Selenium deficiency] results in increased expression of ENTPD5 protein (PMID 33348051)
- [Aflatoxin B1 co-treated with Selenium deficiency] results in decreased expression of EPHX1L protein (PMID 33348051)
- [Aflatoxin B1 co-treated with Selenium deficiency] results in increased expression of EPHX2 protein (PMID 33348051)
- Acetylcysteine affects the reaction [[bisphenol A co-treated with Selenium deficiency] results in increased expression of ERN1 protein] (PMID 39095152)
- Acetylcysteine inhibits the reaction [bisphenol A promotes the reaction [Selenium deficiency results in increased expression of ERN1 mRNA]] (PMID 39095152)
- Acetylcysteine inhibits the reaction [Selenium deficiency promotes the reaction [bisphenol A results in increased expression of ERN1 mRNA]] (PMID 39095152)
- belnacasan inhibits the reaction [[bisphenol A co-treated with Selenium deficiency] results in increased expression of ERN1 protein] (PMID 39095152)
- [bisphenol A co-treated with Selenium deficiency] results in increased expression of ERN1 protein (PMID 39095152)
- bisphenol A promotes the reaction [Selenium deficiency results in increased expression of ERN1 mRNA] (PMID 35461921, 39095152)
- bisphenol A promotes the reaction [Selenium deficiency results in increased expression of ERN1 protein] (PMID 35461921, 39095152)
- Selenium deficiency promotes the reaction [bisphenol A results in increased expression of ERN1 mRNA] (PMID 35461921, 39095152)
- Selenium deficiency promotes the reaction [bisphenol A results in increased expression of ERN1 protein] (PMID 35461921, 39095152)
- ursodoxicoltaurine inhibits the reaction [[bisphenol A co-treated with Selenium deficiency] results in increased expression of ERN1 protein] (PMID 39095152)
- ursodoxicoltaurine inhibits the reaction [bisphenol A promotes the reaction [Selenium deficiency results in increased expression of ERN1 mRNA]] (PMID 39095152)
- ursodoxicoltaurine inhibits the reaction [Selenium deficiency promotes the reaction [bisphenol A results in increased expression of ERN1 mRNA]] (PMID 39095152)
- [Aflatoxin B1 co-treated with Selenium deficiency] results in decreased expression of ETFA protein (PMID 33348051)
- [Aflatoxin B1 co-treated with Selenium deficiency] results in decreased expression of ETFDH protein (PMID 33348051)
- [Aflatoxin B1 co-treated with Selenium deficiency] results in increased expression of EZR protein (PMID 33348051)
- [Aflatoxin B1 co-treated with Selenium deficiency] results in decreased expression of FABP1 protein (PMID 33348051)
- bisphenol A promotes the reaction [Selenium deficiency results in increased expression of FADD mRNA] (PMID 35461921)
- Selenium deficiency promotes the reaction [bisphenol A results in increased expression of FADD mRNA] (PMID 35461921)
- [Aflatoxin B1 co-treated with Selenium deficiency] results in decreased expression of FAH protein (PMID 33348051)
- [Aflatoxin B1 co-treated with Selenium deficiency] results in increased expression of FBLN5 protein (PMID 33348051)
- [Aflatoxin B1 co-treated with Selenium deficiency] results in increased expression of FBN1 protein (PMID 33348051)
- [Aflatoxin B1 co-treated with Selenium deficiency] results in decreased expression of FBP1 protein (PMID 33348051)
- [Aflatoxin B1 co-treated with Selenium deficiency] results in increased expression of FBXO22 protein (PMID 33348051)
- [Aflatoxin B1 co-treated with Selenium deficiency] results in decreased expression of FGA protein (PMID 33348051)
- [Aflatoxin B1 co-treated with Selenium deficiency] results in decreased expression of FGB protein (PMID 33348051)
- [Aflatoxin B1 co-treated with Selenium deficiency] results in decreased expression of FGG protein (PMID 33348051)
- [Aflatoxin B1 co-treated with Selenium deficiency] results in increased expression of FHL2 protein (PMID 33348051)
- [bisphenol A co-treated with Selenium deficiency] results in increased expression of FIS1 mRNA (PMID 37683847)
- [Aflatoxin B1 co-treated with Selenium deficiency] results in increased expression of FLNA protein (PMID 33348051)
- [Aflatoxin B1 co-treated with Selenium deficiency] results in increased expression of FLNB protein (PMID 33348051)
- [Aflatoxin B1 co-treated with Selenium deficiency] results in increased expression of FMNL1 protein (PMID 33348051)
- [Aflatoxin B1 co-treated with Selenium deficiency] results in increased expression of FMO3 protein (PMID 33348051)
- [Aflatoxin B1 co-treated with Selenium deficiency] results in increased expression of FN1 protein (PMID 33348051)
- [Aflatoxin B1 co-treated with Selenium deficiency] results in decreased expression of FTCD protein (PMID 33348051)
- Acetylcysteine inhibits the reaction [bisphenol A promotes the reaction [Selenium deficiency results in decreased expression of FTH1 protein]] (PMID 39095152)
- Acetylcysteine inhibits the reaction [Selenium deficiency promotes the reaction [bisphenol A results in decreased expression of FTH1 protein]] (PMID 39095152)
- [Aflatoxin B1 co-treated with Selenium deficiency] results in increased expression of FTH1 protein (PMID 33348051)
- bisphenol A promotes the reaction [Selenium deficiency results in decreased expression of FTH1 mRNA] (PMID 39095152)
- bisphenol A promotes the reaction [Selenium deficiency results in decreased expression of FTH1 protein] (PMID 39095152)
- Selenium deficiency promotes the reaction [bisphenol A results in decreased expression of FTH1 mRNA] (PMID 39095152)
- Selenium deficiency promotes the reaction [bisphenol A results in decreased expression of FTH1 protein] (PMID 39095152)
- ursodoxicoltaurine inhibits the reaction [bisphenol A promotes the reaction [Selenium deficiency results in decreased expression of FTH1 protein]] (PMID 39095152)
- ursodoxicoltaurine inhibits the reaction [Selenium deficiency promotes the reaction [bisphenol A results in decreased expression of FTH1 protein]] (PMID 39095152)
- [Aflatoxin B1 co-treated with Selenium deficiency] results in decreased expression of GAA2 protein (PMID 33348051)
- [Aflatoxin B1 co-treated with Selenium deficiency] results in decreased expression of GAMT protein (PMID 33348051)
- [Aflatoxin B1 co-treated with Selenium deficiency] results in decreased expression of GANC protein (PMID 33348051)
- [Aflatoxin B1 co-treated with Selenium deficiency] results in decreased expression of GAPDH protein (PMID 33348051)
- [Aflatoxin B1 co-treated with Selenium deficiency] results in increased expression of GAR1 protein (PMID 33348051)
- [Aflatoxin B1 co-treated with Selenium deficiency] results in decreased expression of GATM protein (PMID 33348051)
- [Aflatoxin B1 co-treated with Selenium deficiency] results in decreased expression of GBE1 protein (PMID 33348051)
- [Aflatoxin B1 co-treated with Selenium deficiency] results in decreased expression of GC protein (PMID 33348051)
- [Aflatoxin B1 co-treated with Selenium deficiency] results in increased expression of GCLC protein (PMID 33348051)
- [Aflatoxin B1 co-treated with Selenium deficiency] results in increased expression of GDI1 protein (PMID 33348051)
- [Aflatoxin B1 co-treated with Selenium deficiency] results in increased expression of GDPD1 protein (PMID 33348051)
- [Aflatoxin B1 co-treated with Selenium deficiency] results in decreased expression of GGACT protein (PMID 33348051)
- Selenium analog inhibits the reaction [Cadmium Chloride results in decreased expression of GJA1 mRNA] (PMID 37860879)
- Selenium analog inhibits the reaction [Cadmium Chloride results in decreased expression of GJA1 protein] (PMID 37860879)
- Selenium analog inhibits the reaction [Cadmium Chloride results in increased phosphorylation of GJA1 protein] (PMID 37860879)
- [Aflatoxin B1 co-treated with Selenium deficiency] results in decreased expression of GLDC protein (PMID 33348051)
- [Aflatoxin B1 co-treated with Selenium deficiency] results in decreased expression of GLUL protein (PMID 33348051)
- [Aflatoxin B1 co-treated with Selenium deficiency] results in decreased expression of GNMT protein (PMID 33348051)
- [Aflatoxin B1 co-treated with Selenium deficiency] results in decreased expression of GOT2 protein (PMID 33348051)
- [Aflatoxin B1 co-treated with Selenium deficiency] results in decreased expression of GPI protein (PMID 33348051)
- [Selenium deficiency co-treated with Aflatoxin B1] results in decreased activity of GPT protein (PMID 33348051)
- bisphenol A promotes the reaction [Selenium deficiency results in decreased expression of GPX1 mRNA] (PMID 35830335)
- [Selenium deficiency co-treated with Aflatoxin B1] results in decreased expression of GPX1 mRNA (PMID 34116104)
- Selenium deficiency promotes the reaction [bisphenol A results in decreased activity of GPX1 protein] (PMID 35616291)
- Selenium deficiency promotes the reaction [bisphenol A results in decreased expression of GPX1 mRNA] (PMID 35830335)
- bisphenol A promotes the reaction [Selenium deficiency results in decreased expression of GPX2 mRNA] (PMID 35830335)
- Selenium deficiency promotes the reaction [bisphenol A results in decreased expression of GPX2 mRNA] (PMID 35830335)
- bisphenol A promotes the reaction [Selenium deficiency results in decreased expression of GPX3 mRNA] (PMID 35830335)
- [Selenium deficiency co-treated with Aflatoxin B1] results in decreased expression of GPX3 mRNA (PMID 34116104)
- Selenium deficiency promotes the reaction [bisphenol A results in decreased expression of GPX3 mRNA] (PMID 35830335)
- Acetylcysteine inhibits the reaction [bisphenol A promotes the reaction [Selenium deficiency results in decreased expression of GPX4 protein]] (PMID 39095152)
- Acetylcysteine inhibits the reaction [Selenium deficiency promotes the reaction [bisphenol A results in decreased expression of GPX4 protein]] (PMID 39095152)
- [Aflatoxin B1 co-treated with Selenium deficiency] results in decreased expression of GPX4 protein (PMID 33348051)
- bisphenol A promotes the reaction [Selenium deficiency results in decreased expression of GPX4 mRNA] (PMID 35830335, 39095152)
- bisphenol A promotes the reaction [Selenium deficiency results in decreased expression of GPX4 protein] (PMID 39095152)
- Selenium deficiency promotes the reaction [bisphenol A results in decreased expression of GPX4 mRNA] (PMID 35830335, 39095152)
- Selenium deficiency promotes the reaction [bisphenol A results in decreased expression of GPX4 protein] (PMID 39095152)
- ursodoxicoltaurine inhibits the reaction [bisphenol A promotes the reaction [Selenium deficiency results in decreased expression of GPX4 protein]] (PMID 39095152)
- ursodoxicoltaurine inhibits the reaction [Selenium deficiency promotes the reaction [bisphenol A results in decreased expression of GPX4 protein]] (PMID 39095152)
- [Aflatoxin B1 co-treated with Selenium deficiency] results in decreased expression of GRHPR protein (PMID 33348051)
- Acetylcysteine inhibits the reaction [bisphenol A promotes the reaction [Selenium deficiency results in increased expression of GSDMD protein]] (PMID 39095152)
- Acetylcysteine inhibits the reaction [Selenium deficiency promotes the reaction [bisphenol A results in increased expression of GSDMD protein]] (PMID 39095152)
- belnacasan inhibits the reaction [bisphenol A promotes the reaction [Selenium deficiency results in increased expression of GSDMD protein]] (PMID 39095152)
- belnacasan inhibits the reaction [Selenium deficiency promotes the reaction [bisphenol A results in increased expression of GSDMD protein]] (PMID 39095152)
- [bisphenol A co-treated with Selenium deficiency] results in increased expression of GSDMD protein (PMID 39095152)
- bisphenol A promotes the reaction [Selenium deficiency results in increased expression of GSDMD protein] (PMID 39095152)
